O55-antigen biosynthesis alpha-1,2-colitosyltransferase
KEGG ortholog K20883
Symbol: wbgN
EC: 2.4.1.341

Pathways:
  O-Antigen repeat unit biosynthesis (map00542)

Functional classification:
  KEGG Orthology (KO) > Brite Hierarchies > Protein families: metabolism > Lipopolysaccharide biosynthesis proteins
  Enzymes > 2. Transferases > 2.4  Glycosyltransferases > 2.4.1  Hexosyltransferases > 2.4.1.341  alpha-1,2-colitosyltransferase
  Lipopolysaccharide biosynthesis proteins > O-antigen repeat unit

Cross-references:
  CAZy: GT11

References:
  Wang L et al. The O-antigen gene cluster of Escherichia coli O55:H7 and identification of a new UDP-GlcNAc C4 epimerase gene. J Bacteriol 184:2620-5 (2002) doi:10.1128/JB.184.10.2620-2625.2002
  Wu Z et al. Biochemical characterization of an alpha1,2-colitosyltransferase from Escherichia coli O55:H7. Glycobiology 26:493-500 (2016) doi:10.1093/glycob/cwv169
